Lyplal1 (MGI:MGI:2385115)
GO-CAM causal activity model. Organism: Mus musculus.

Annotated activities:
- Lyplal1 acts causally upstream of or within negative regulation of Golgi to plasma membrane protein transport [mutant phenotype: PMID 22399288]
- Lyplal1 has palmitoyl-(protein) hydrolase activity [sequence orthology: PMID 22399288]
Other statements:
- Lyplal1 (located in cytosol) [direct assay: PMID 22399288]